5-Hydroxykynurenamine (cpd03349) in ModelSEED biochemistry

formula C9H13N2O2, charge 1, mass 181.0; SMILES Nc1ccc(O)cc1C(=O)CC[NH3+]; InChIKey JANBBPTXDKFOQR-UHFFFAOYSA-O

Synonyms: 3-(2-amino-5-hydroxyphenyl)-3-oxopropan-1-aminium; 5-hydroxykynurenamine(1+); 5-hydroxykynurenaminium cation

KEGG C05638; ChEBI 62214; BiGG 5hxkynam

Formed in:
- H+ + 5-Hydroxykynurenine => CO2 + 5-Hydroxykynurenamine (rxn03360, EC 4.1.1.28)
Consumed in:
- O2 + 5-Hydroxykynurenamine => NH3 + H2O2 + Quinoline-4,6-diol (rxn03359, EC 1.4.3.4)